Furaldehyde (part 8 of 9)
Homo sapiens, Comparative Toxicogenomics Database, MeSH D005662

- [Sodium Chloride co-treated with Furaldehyde] results in decreased expression of and affects the localization of RPS9 protein (PMID 38598786)
- [Sodium Chloride co-treated with Furaldehyde] results in decreased expression of and affects the localization of RPSA protein (PMID 38598786)
- [Sodium Chloride co-treated with Furaldehyde] results in increased expression of RPSA protein (PMID 38598786)
- [Sodium Chloride co-treated with Furaldehyde] results in decreased expression of and affects the localization of RRAS protein (PMID 38598786)
- [pyrogallol 1,3-dimethyl ether co-treated with Furaldehyde] results in increased expression of and affects the localization of RRBP1 protein (PMID 38598786)
- [Sodium Chloride co-treated with Furaldehyde] results in increased expression of and affects the localization of RRBP1 protein (PMID 38598786)
- [Sodium Chloride co-treated with Furaldehyde] results in increased expression of RRBP1 protein (PMID 38598786)
- [pyrogallol 1,3-dimethyl ether co-treated with Furaldehyde] results in increased expression of and affects the localization of RSL1D1 protein (PMID 38598786)
- [pyrogallol 1,3-dimethyl ether co-treated with Furaldehyde] results in increased expression of and affects the localization of RSU1 protein (PMID 38598786)
- [Sodium Chloride co-treated with Furaldehyde] results in increased expression of RSU1 protein (PMID 38598786)
- [Sodium Chloride co-treated with Furaldehyde] results in increased expression of and affects the localization of RTCB protein (PMID 38598786)
- [Sodium Chloride co-treated with Furaldehyde] results in decreased expression of and affects the localization of RTN4 protein (PMID 38598786)
- [Sodium Chloride co-treated with Furaldehyde] results in increased expression of and affects the localization of RUVBL1 protein (PMID 38598786)
- [Sodium Chloride co-treated with Furaldehyde] results in increased expression of and affects the localization of RUVBL2 protein (PMID 38598786)
- [Sodium Chloride co-treated with Furaldehyde] results in decreased expression of and affects the localization of S100A11 protein (PMID 38598786)
- [Sodium Chloride co-treated with Furaldehyde] results in decreased expression of and affects the localization of S100A13 protein (PMID 38598786)
- [Sodium Chloride co-treated with Furaldehyde] results in increased expression of S100A13 protein (PMID 38598786)
- [Sodium Chloride co-treated with Furaldehyde] results in decreased expression of and affects the localization of S100A14 protein (PMID 38598786)
- [pyrogallol 1,3-dimethyl ether co-treated with Furaldehyde] results in decreased expression of and affects the localization of S100A16 protein (PMID 38598786)
- [Sodium Chloride co-treated with Furaldehyde] results in decreased expression of and affects the localization of S100A16 protein (PMID 38598786)
- [pyrogallol 1,3-dimethyl ether co-treated with Furaldehyde] results in decreased expression of and affects the localization of S100A6 protein (PMID 38598786)
- [Sodium Chloride co-treated with Furaldehyde] results in increased expression of S100A6 protein (PMID 38598786)
- [Sodium Chloride co-treated with Furaldehyde] results in increased expression of and affects the localization of S100A9 protein (PMID 38598786)
- [pyrogallol 1,3-dimethyl ether co-treated with Furaldehyde] results in decreased expression of and affects the localization of S100P protein (PMID 38598786)
- [Sodium Chloride co-treated with Furaldehyde] results in decreased expression of and affects the localization of S100P protein (PMID 38598786)
- [pyrogallol 1,3-dimethyl ether co-treated with Furaldehyde] results in increased expression of and affects the localization of SAE1 protein (PMID 38598786)
- [Sodium Chloride co-treated with Furaldehyde] results in increased expression of and affects the localization of SAE1 protein (PMID 38598786)
- [Sodium Chloride co-treated with Furaldehyde] results in decreased expression of SAMD9 protein (PMID 38598786)
- [Sodium Chloride co-treated with Furaldehyde] results in increased expression of and affects the localization of SAMD9 protein (PMID 38598786)
- [Sodium Chloride co-treated with Furaldehyde] results in decreased expression of and affects the localization of SARNP protein (PMID 38598786)
- [Sodium Chloride co-treated with Furaldehyde] results in increased expression of SARNP protein (PMID 38598786)
- [Sodium Chloride co-treated with Furaldehyde] results in decreased expression of SBDS protein (PMID 38598786)
- [Sodium Chloride co-treated with Furaldehyde] results in increased expression of and affects the localization of SBDS protein (PMID 38598786)
- [Sodium Chloride co-treated with Furaldehyde] results in increased expression of SBSN protein (PMID 38598786)
- [Furaldehyde co-treated with pyrogallol 1,3-dimethyl ether] results in decreased expression of SCEL protein (PMID 38598786)
- [Sodium Chloride co-treated with Furaldehyde] results in decreased expression of SCEL protein (PMID 38598786)
- [Sodium Chloride co-treated with Furaldehyde] results in increased expression of and affects the localization of SCEL protein (PMID 38598786)
- [pyrogallol 1,3-dimethyl ether co-treated with Furaldehyde] results in increased expression of and affects the localization of SCP2 protein (PMID 38598786)
- [Sodium Chloride co-treated with Furaldehyde] results in decreased expression of SCP2 protein (PMID 38598786)
- [Sodium Chloride co-treated with Furaldehyde] results in increased expression of and affects the localization of SCP2 protein (PMID 38598786)
- [Sodium Chloride co-treated with Furaldehyde] results in decreased expression of and affects the localization of SCRIB protein (PMID 38598786)
- [Furaldehyde co-treated with pyrogallol 1,3-dimethyl ether] results in increased expression of SDC1 protein (PMID 38598786)
- [Sodium Chloride co-treated with Furaldehyde] results in decreased expression of and affects the localization of SDC1 protein (PMID 38598786)
- [Sodium Chloride co-treated with Furaldehyde] results in increased expression of SDC1 protein (PMID 38598786)
- [Furaldehyde co-treated with pyrogallol 1,3-dimethyl ether] results in increased expression of SDHA protein (PMID 38598786)
- [Sodium Chloride co-treated with Furaldehyde] results in increased expression of and affects the localization of SDHA protein (PMID 38598786)
- [Sodium Chloride co-treated with Furaldehyde] results in decreased expression of SDHB protein (PMID 38598786)
- [Sodium Chloride co-treated with Furaldehyde] results in decreased expression of SEC16A protein (PMID 38598786)
- [Sodium Chloride co-treated with Furaldehyde] results in increased expression of and affects the localization of SEC16A protein (PMID 38598786)
- [Furaldehyde co-treated with pyrogallol 1,3-dimethyl ether] results in decreased expression of SEC23A protein (PMID 38598786)
- [Sodium Chloride co-treated with Furaldehyde] results in decreased expression of and affects the localization of SEC23A protein (PMID 38598786)
- [Sodium Chloride co-treated with Furaldehyde] results in decreased expression of SEC23A protein (PMID 38598786)
- [Sodium Chloride co-treated with Furaldehyde] results in decreased expression of and affects the localization of SEC23B protein (PMID 38598786)
- [Sodium Chloride co-treated with Furaldehyde] results in decreased expression of and affects the localization of SEC23IP protein (PMID 38598786)
- [pyrogallol 1,3-dimethyl ether co-treated with Furaldehyde] results in decreased expression of and affects the localization of SEC24B protein (PMID 38598786)
- [Sodium Chloride co-treated with Furaldehyde] results in decreased expression of and affects the localization of SEC24B protein (PMID 38598786)
- [Sodium Chloride co-treated with Furaldehyde] results in decreased expression of and affects the localization of SEC24C protein (PMID 38598786)
- [Furaldehyde co-treated with pyrogallol 1,3-dimethyl ether] results in decreased expression of SEC31A protein (PMID 38598786)
- [Sodium Chloride co-treated with Furaldehyde] results in decreased expression of and affects the localization of SEC61A1 protein (PMID 38598786)
- [Sodium Chloride co-treated with Furaldehyde] results in decreased expression of and affects the localization of SEPTIN11 protein (PMID 38598786)
- [Sodium Chloride co-treated with Furaldehyde] results in increased expression of SEPTIN11 protein (PMID 38598786)
- [Sodium Chloride co-treated with Furaldehyde] results in decreased expression of and affects the localization of SEPTIN2 protein (PMID 38598786)
- [pyrogallol 1,3-dimethyl ether co-treated with Furaldehyde] results in increased expression of and affects the localization of SEPTIN9 protein (PMID 38598786)
- [Furaldehyde co-treated with pyrogallol 1,3-dimethyl ether] results in decreased expression of SERBP1 protein (PMID 38598786)
- [pyrogallol 1,3-dimethyl ether co-treated with Furaldehyde] results in increased expression of and affects the localization of SERBP1 protein (PMID 38598786)
- [Sodium Chloride co-treated with Furaldehyde] results in increased expression of and affects the localization of SERBP1 protein (PMID 38598786)
- [Sodium Chloride co-treated with Furaldehyde] results in increased expression of SERBP1 protein (PMID 38598786)
- [pyrogallol 1,3-dimethyl ether co-treated with Furaldehyde] results in increased expression of and affects the localization of SERPINB1 protein (PMID 38598786)
- [Sodium Chloride co-treated with Furaldehyde] results in increased expression of and affects the localization of SERPINB1 protein (PMID 38598786)
- [Sodium Chloride co-treated with Furaldehyde] results in increased expression of SERPINB1 protein (PMID 38598786)
- [Furaldehyde co-treated with pyrogallol 1,3-dimethyl ether] results in decreased expression of SERPINB13 protein (PMID 38598786)
- [pyrogallol 1,3-dimethyl ether co-treated with Furaldehyde] results in increased expression of and affects the localization of SERPINB13 protein (PMID 38598786)
- [Sodium Chloride co-treated with Furaldehyde] results in increased expression of and affects the localization of SERPINB13 protein (PMID 38598786)
- [Sodium Chloride co-treated with Furaldehyde] results in increased expression of SERPINB13 protein (PMID 38598786)
- [Sodium Chloride co-treated with Furaldehyde] results in decreased expression of and affects the localization of SERPINB2 protein (PMID 38598786)
- [Sodium Chloride co-treated with Furaldehyde] results in increased expression of SERPINB2 protein (PMID 38598786)
- [pyrogallol 1,3-dimethyl ether co-treated with Furaldehyde] results in increased expression of and affects the localization of SERPINB3 protein (PMID 38598786)
- [Sodium Chloride co-treated with Furaldehyde] results in increased expression of and affects the localization of SERPINB3 protein (PMID 38598786)
- [Sodium Chloride co-treated with Furaldehyde] results in increased expression of SERPINB3 protein (PMID 38598786)
- [Furaldehyde co-treated with pyrogallol 1,3-dimethyl ether] results in decreased expression of SERPINB5 protein (PMID 38598786)
- [pyrogallol 1,3-dimethyl ether co-treated with Furaldehyde] results in increased expression of and affects the localization of SERPINB5 protein (PMID 38598786)
- [Sodium Chloride co-treated with Furaldehyde] results in increased expression of and affects the localization of SERPINB5 protein (PMID 38598786)
- [pyrogallol 1,3-dimethyl ether co-treated with Furaldehyde] results in increased expression of and affects the localization of SERPINB6 protein (PMID 38598786)
- [Sodium Chloride co-treated with Furaldehyde] results in increased expression of and affects the localization of SERPINB6 protein (PMID 38598786)
- [Furaldehyde co-treated with pyrogallol 1,3-dimethyl ether] results in increased expression of SERPINE1 protein (PMID 38598786)
- [Sodium Chloride co-treated with Furaldehyde] results in increased expression of and affects the localization of SERPINE1 protein (PMID 38598786)
- [Sodium Chloride co-treated with Furaldehyde] results in increased expression of SERPINE1 protein (PMID 38598786)
- [Sodium Chloride co-treated with Furaldehyde] results in increased expression of SERPINH1 protein (PMID 38598786)
- [Sodium Chloride co-treated with Furaldehyde] results in increased expression of SET protein (PMID 38598786)
- [Sodium Chloride co-treated with Furaldehyde] results in decreased expression of and affects the localization of SF1 protein (PMID 38598786)
- [pyrogallol 1,3-dimethyl ether co-treated with Furaldehyde] results in increased expression of and affects the localization of SF3B1 protein (PMID 38598786)
- [Sodium Chloride co-treated with Furaldehyde] results in decreased expression of and affects the localization of SF3B2 protein (PMID 38598786)
- [Sodium Chloride co-treated with Furaldehyde] results in increased expression of and affects the localization of SFN protein (PMID 38598786)
- [Sodium Chloride co-treated with Furaldehyde] results in increased expression of SFN protein (PMID 38598786)
- [pyrogallol 1,3-dimethyl ether co-treated with Furaldehyde] results in increased expression of and affects the localization of SFPQ protein (PMID 38598786)
- [Sodium Chloride co-treated with Furaldehyde] results in decreased expression of and affects the localization of SFPQ protein (PMID 38598786)
- [Sodium Chloride co-treated with Furaldehyde] results in increased expression of SFPQ protein (PMID 38598786)
- [Sodium Chloride co-treated with Furaldehyde] results in decreased expression of and affects the localization of SGTA protein (PMID 38598786)
- [Furaldehyde co-treated with pyrogallol 1,3-dimethyl ether] results in decreased expression of SH3GL1 protein (PMID 38598786)
- [Sodium Chloride co-treated with Furaldehyde] results in decreased expression of SH3GL1 protein (PMID 38598786)
- [pyrogallol 1,3-dimethyl ether co-treated with Furaldehyde] results in increased expression of and affects the localization of SH3GLB2 protein (PMID 38598786)
- [Sodium Chloride co-treated with Furaldehyde] results in decreased expression of SH3GLB2 protein (PMID 38598786)
- [pyrogallol 1,3-dimethyl ether co-treated with Furaldehyde] results in increased expression of and affects the localization of SHMT2 protein (PMID 38598786)
- [Sodium Chloride co-treated with Furaldehyde] results in increased expression of and affects the localization of SHMT2 protein (PMID 38598786)
- [Sodium Chloride co-treated with Furaldehyde] results in decreased expression of and affects the localization of SLC16A1 protein (PMID 38598786)
- [Furaldehyde co-treated with pyrogallol 1,3-dimethyl ether] results in decreased expression of SLC16A3 protein (PMID 38598786)
- [Sodium Chloride co-treated with Furaldehyde] results in decreased expression of and affects the localization of SLC16A3 protein (PMID 38598786)
- [Sodium Chloride co-treated with Furaldehyde] results in decreased expression of and affects the localization of SLC1A5 protein (PMID 38598786)
- [Sodium Chloride co-treated with Furaldehyde] results in increased expression of and affects the localization of SLC25A1 protein (PMID 38598786)
- [Sodium Chloride co-treated with Furaldehyde] results in increased expression of and affects the localization of SLC25A24 protein (PMID 38598786)
- [Sodium Chloride co-treated with Furaldehyde] results in increased expression of and affects the localization of SLC25A3 protein (PMID 38598786)
- [Sodium Chloride co-treated with Furaldehyde] results in decreased expression of and affects the localization of SLC2A1 protein (PMID 38598786)
- [Sodium Chloride co-treated with Furaldehyde] results in decreased expression of and affects the localization of SLC3A2 protein (PMID 38598786)
- [Sodium Chloride co-treated with Furaldehyde] results in increased expression of SLC3A2 protein (PMID 38598786)
- [Sodium Chloride co-treated with Furaldehyde] results in decreased expression of and affects the localization of SLC44A1 protein (PMID 38598786)
- [Sodium Chloride co-treated with Furaldehyde] results in decreased expression of and affects the localization of SLC44A2 protein (PMID 38598786)
- [Sodium Chloride co-treated with Furaldehyde] results in increased expression of SLC44A2 protein (PMID 38598786)
- [Furaldehyde co-treated with pyrogallol 1,3-dimethyl ether] results in decreased expression of SLC6A14 protein (PMID 38598786)
- [Sodium Chloride co-treated with Furaldehyde] results in decreased expression of and affects the localization of SLC6A14 protein (PMID 38598786)
- [Sodium Chloride co-treated with Furaldehyde] results in decreased expression of SLC6A14 protein (PMID 38598786)
- [Sodium Chloride co-treated with Furaldehyde] results in decreased expression of and affects the localization of SLC7A5 protein (PMID 38598786)
- [Sodium Chloride co-treated with Furaldehyde] results in increased expression of SLC7A5 protein (PMID 38598786)
- [Sodium Chloride co-treated with Furaldehyde] results in decreased expression of SLK protein (PMID 38598786)
- [Sodium Chloride co-treated with Furaldehyde] results in decreased expression of and affects the localization of SNAP23 protein (PMID 38598786)
- [Sodium Chloride co-treated with Furaldehyde] results in decreased expression of and affects the localization of SNAP29 protein (PMID 38598786)
- [Sodium Chloride co-treated with Furaldehyde] results in decreased expression of and affects the localization of SNCG protein (PMID 38598786)
- [Sodium Chloride co-treated with Furaldehyde] results in increased expression of SNCG protein (PMID 38598786)
- [Sodium Chloride co-treated with Furaldehyde] results in decreased expression of SND1 protein (PMID 38598786)
- [Sodium Chloride co-treated with Furaldehyde] results in increased expression of and affects the localization of SND1 protein (PMID 38598786)
- [Sodium Chloride co-treated with Furaldehyde] results in decreased expression of and affects the localization of SNRPA protein (PMID 38598786)
- [Sodium Chloride co-treated with Furaldehyde] results in increased expression of SNRPA1 protein (PMID 38598786)
- [Furaldehyde co-treated with pyrogallol 1,3-dimethyl ether] results in decreased expression of SNX1 protein (PMID 38598786)
- [Sodium Chloride co-treated with Furaldehyde] results in decreased expression of SNX1 protein (PMID 38598786)
- [Sodium Chloride co-treated with Furaldehyde] results in decreased expression of and affects the localization of SNX3 protein (PMID 38598786)
- [Furaldehyde co-treated with pyrogallol 1,3-dimethyl ether] results in decreased expression of SNX6 protein (PMID 38598786)
- [Sodium Chloride co-treated with Furaldehyde] results in decreased expression of SNX6 protein (PMID 38598786)
- [Sodium Chloride co-treated with Furaldehyde] results in increased expression of and affects the localization of SNX6 protein (PMID 38598786)
- [Furaldehyde co-treated with pyrogallol 1,3-dimethyl ether] results in increased expression of SOD2 protein (PMID 38598786)
- [Sodium Chloride co-treated with Furaldehyde] results in increased expression of and affects the localization of SPATS2L protein (PMID 38598786)
- [Sodium Chloride co-treated with Furaldehyde] results in increased expression of SPCS3 protein (PMID 38598786)
- [Sodium Chloride co-treated with Furaldehyde] results in increased expression of SPINK5 protein (PMID 38598786)
- [Sodium Chloride co-treated with Furaldehyde] results in decreased expression of and affects the localization of SPRR1B protein (PMID 38598786)
- [Sodium Chloride co-treated with Furaldehyde] results in decreased expression of and affects the localization of SPRR2D protein (PMID 38598786)
- [Sodium Chloride co-treated with Furaldehyde] results in decreased expression of SPRR2D protein (PMID 38598786)
- [Furaldehyde co-treated with pyrogallol 1,3-dimethyl ether] results in decreased expression of SPRR3 protein (PMID 38598786)
- [pyrogallol 1,3-dimethyl ether co-treated with Furaldehyde] results in decreased expression of and affects the localization of SPRR3 protein (PMID 38598786)
- [Sodium Chloride co-treated with Furaldehyde] results in decreased expression of and affects the localization of SPRR3 protein (PMID 38598786)
- [Sodium Chloride co-treated with Furaldehyde] results in decreased expression of SPRR3 protein (PMID 38598786)
- [pyrogallol 1,3-dimethyl ether co-treated with Furaldehyde] results in decreased expression of and affects the localization of SPTAN1 protein (PMID 38598786)
- [Sodium Chloride co-treated with Furaldehyde] results in decreased expression of and affects the localization of SPTAN1 protein (PMID 38598786)
- [Sodium Chloride co-treated with Furaldehyde] results in increased expression of SPTAN1 protein (PMID 38598786)
- [Sodium Chloride co-treated with Furaldehyde] results in decreased expression of and affects the localization of SPTBN1 protein (PMID 38598786)
- [Furaldehyde co-treated with pyrogallol 1,3-dimethyl ether] results in decreased expression of SPTBN2 protein (PMID 38598786)
- [pyrogallol 1,3-dimethyl ether co-treated with Furaldehyde] results in decreased expression of and affects the localization of SPTBN2 protein (PMID 38598786)
- [Sodium Chloride co-treated with Furaldehyde] results in decreased expression of SPTBN2 protein (PMID 38598786)
- [Sodium Chloride co-treated with Furaldehyde] results in increased expression of and affects the localization of SPTBN2 protein (PMID 38598786)
- [pyrogallol 1,3-dimethyl ether co-treated with Furaldehyde] results in increased expression of and affects the localization of SQOR protein (PMID 38598786)
- [Sodium Chloride co-treated with Furaldehyde] results in increased expression of and affects the localization of SQOR protein (PMID 38598786)
- [Sodium Chloride co-treated with Furaldehyde] results in decreased expression of and affects the localization of SRC protein (PMID 38598786)
- [Furaldehyde co-treated with pyrogallol 1,3-dimethyl ether] results in decreased expression of SRP68 protein (PMID 38598786)
- [Sodium Chloride co-treated with Furaldehyde] results in decreased expression of SRP68 protein (PMID 38598786)
- [Sodium Chloride co-treated with Furaldehyde] results in decreased expression of and affects the localization of SRP72 protein (PMID 38598786)
- [Sodium Chloride co-treated with Furaldehyde] results in decreased expression of and affects the localization of SRRM1 protein (PMID 38598786)
- [Sodium Chloride co-treated with Furaldehyde] results in increased expression of SRSF1 protein (PMID 38598786)
- [Sodium Chloride co-treated with Furaldehyde] results in decreased expression of and affects the localization of SRSF10 protein (PMID 38598786)
- [Sodium Chloride co-treated with Furaldehyde] results in decreased expression of and affects the localization of SRSF2 protein (PMID 38598786)
- [Sodium Chloride co-treated with Furaldehyde] results in increased expression of SRSF2 protein (PMID 38598786)
- [Sodium Chloride co-treated with Furaldehyde] results in decreased expression of and affects the localization of SRSF3 protein (PMID 38598786)
- [Sodium Chloride co-treated with Furaldehyde] results in decreased expression of and affects the localization of SRSF7 protein (PMID 38598786)
- [Sodium Chloride co-treated with Furaldehyde] results in increased expression of SRSF7 protein (PMID 38598786)
- [Sodium Chloride co-treated with Furaldehyde] results in increased expression of and affects the localization of SSBP1 protein (PMID 38598786)
- [Sodium Chloride co-treated with Furaldehyde] results in decreased expression of and affects the localization of STAM protein (PMID 38598786)
- [Furaldehyde co-treated with pyrogallol 1,3-dimethyl ether] results in decreased expression of STAT1 protein (PMID 38598786)
- [Sodium Chloride co-treated with Furaldehyde] results in decreased expression of STAT1 protein (PMID 38598786)
- [Sodium Chloride co-treated with Furaldehyde] results in increased expression of and affects the localization of STAT1 protein (PMID 38598786)
- [Sodium Chloride co-treated with Furaldehyde] results in decreased expression of STAT3 protein (PMID 38598786)
- [Sodium Chloride co-treated with Furaldehyde] results in increased expression of and affects the localization of STAT3 protein (PMID 38598786)
- [Sodium Chloride co-treated with Furaldehyde] results in decreased expression of and affects the localization of STAU1 protein (PMID 38598786)
- [pyrogallol 1,3-dimethyl ether co-treated with Furaldehyde] results in increased expression of and affects the localization of STIM1 protein (PMID 38598786)
- [Sodium Chloride co-treated with Furaldehyde] results in increased expression of and affects the localization of STIM1 protein (PMID 38598786)
- [Sodium Chloride co-treated with Furaldehyde] results in increased expression of STIM1 protein (PMID 38598786)
- [pyrogallol 1,3-dimethyl ether co-treated with Furaldehyde] results in decreased expression of and affects the localization of STIP1 protein (PMID 38598786)
- [Sodium Chloride co-treated with Furaldehyde] results in decreased expression of and affects the localization of STMN1 protein (PMID 38598786)
- [Sodium Chloride co-treated with Furaldehyde] results in increased expression of STMN1 protein (PMID 38598786)
- [pyrogallol 1,3-dimethyl ether co-treated with Furaldehyde] results in increased expression of and affects the localization of STOML2 protein (PMID 38598786)
- [Sodium Chloride co-treated with Furaldehyde] results in increased expression of and affects the localization of STOML2 protein (PMID 38598786)
- [Sodium Chloride co-treated with Furaldehyde] results in decreased expression of and affects the localization of STX12 protein (PMID 38598786)
- [Sodium Chloride co-treated with Furaldehyde] results in increased expression of STX12 protein (PMID 38598786)
- [Sodium Chloride co-treated with Furaldehyde] results in decreased expression of and affects the localization of STX4 protein (PMID 38598786)
- [Sodium Chloride co-treated with Furaldehyde] results in decreased expression of and affects the localization of STXBP2 protein (PMID 38598786)
- [Sodium Chloride co-treated with Furaldehyde] results in decreased expression of and affects the localization of STXBP5 protein (PMID 38598786)
- [Sodium Chloride co-treated with Furaldehyde] results in increased expression of SUB1 protein (PMID 38598786)
- [Sodium Chloride co-treated with Furaldehyde] results in decreased expression of SUCLG1 protein (PMID 38598786)
- [Sodium Chloride co-treated with Furaldehyde] results in increased expression of and affects the localization of SUCLG1 protein (PMID 38598786)
- [Sodium Chloride co-treated with Furaldehyde] results in increased expression of and affects the localization of SUCLG2 protein (PMID 38598786)
- [pyrogallol 1,3-dimethyl ether co-treated with Furaldehyde] results in decreased expression of and affects the localization of SULT2B1 protein (PMID 38598786)
- [Sodium Chloride co-treated with Furaldehyde] results in increased expression of and affects the localization of SULT2B1 protein (PMID 38598786)
- [pyrogallol 1,3-dimethyl ether co-treated with Furaldehyde] results in decreased expression of and affects the localization of SUMO2 protein (PMID 38598786)
- [Sodium Chloride co-treated with Furaldehyde] results in decreased expression of SVIL protein (PMID 38598786)
- [Sodium Chloride co-treated with Furaldehyde] results in increased expression of and affects the localization of SVIL protein (PMID 38598786)
- [Furaldehyde co-treated with pyrogallol 1,3-dimethyl ether] results in increased expression of SYPL1 protein (PMID 38598786)
